vinorine hydroxylase
EC 1.14.14.104
Class: Oxidoreductases > Acting on paired donors, with incorporation or reduction of molecular oxygen > With reduced flavin or flavoprotein as one donor, and incorporation of one atom of oxygen into the other donor
Systematic name: vinorine,[reduced NADPH---hemoprotein reductase]:oxygen oxidoreductase (21alpha-hydroxylating)

## Reaction
- vinorine + [reduced NADPH---hemoprotein reductase] + O2 = vomilenine + [oxidized NADPH---hemoprotein reductase] + H2O

## Reactions in KEGG
- Vinorine + [Reduced NADPH---hemoprotein reductase] + Oxygen <=> Vomilenine + [Oxidized NADPH---hemoprotein reductase] + H2O (R05877)

## Substrates
- vinorine; [reduced NADPH---hemoprotein reductase]; O2

## Products
- vomilenine; [oxidized NADPH---hemoprotein reductase]; H2O

## Pathways
- Indole alkaloid biosynthesis (map00901)
- Metabolic pathways (map01100)
- Biosynthesis of secondary metabolites (map01110)

## Comment
- A cytochrome P-450 (heme-thiolate) protein from the plant Rauvolfia serpentina. Forms a stage in the biosynthesis of the indole alkaloid ajmaline.

## Orthologs
- vinorine hydroxylase (CYP5437, K22326)

## History
- EC 1.14.14.104 created 2002 as EC 1.14.13.75, transferred 2018 to EC 1.14.14.104

## References
- Falkenhagen H and Stockligt J. Enzymatic biosynthesis of vomilenine, a key intermediate of the ajmaline pathway, catalysed by a novel cytochrome P-450-dependent enzyme from plant cell cultures of Rauwolfia serpentina. Z Naturforsch C: Biosci 50:45-53 (1995)
